Curated chemical-gene interactions, Comparative Toxicogenomics Database
Organism: Homo sapiens

Interactions in context:
- the compound binds to and results in increased activity of ADRB3 protein (PMID 18651730)

Compound: solabegron (MeSH C523977)
